EC 1.3.8.3: (R)-benzylsuccinyl-CoA dehydrogenase

Reaction catalysed:
- (R)-2-benzylsuccinyl-CoA + oxidized [electron-transfer flavoprotein] + H(+) = (E)-2-benzylidenesuccinyl-CoA + reduced [electron-transfer flavoprotein]
Comments:
- Contains a tightly-bound FAD cofactor.
- Unlike other acyl-CoA dehydrogenases, this enzyme exhibits high substrate- and enantiomer specificity; it is highly specific for (R)-benzylsuccinyl-CoA and is inhibited by (S)-benzylsuccinyl-CoA.
- Forms the third step in the anaerobic toluene metabolic pathway in Thauera aromatica.
- Ferricenium ion is an effective artificial electron acceptor.
- Formerly EC 1.3.99.21.
Class: Oxidoreductases (EC 1.-.-.-) > Acting on the CH-CH group of donors (EC 1.3.-.-) > With a flavin as acceptor (EC 1.3.8.-)
Rhea reactions: (R)-2-benzylsuccinyl-CoA + oxidized [electron-transfer flavoprotein] + H(+) = (E)-2-benzylidenesuccinyl-CoA + reduced [electron-transfer flavoprotein] (RHEA:20876)
Cofactors recorded on its proteins: FAD (1)
Pathways recorded on its proteins:
- Xenobiotic degradation; toluene degradation (1)

Swiss-Prot proteins (1 in 1 organisms):
- Thauera aromatica: bbsG (Q9KJE8)
